Organism: Sodalis glossinidius (strain morsitans)

Sub-pathway: L-glutamate 5-semialdehyde from L-glutamate
Step 1 of 2: Glutamate 5-kinase, gene proB (SG0600), UniProt Q2NVF0, EC 2.7.2.11
  L-glutamate + ATP = L-glutamyl 5-phosphate + ADP [RHEA:14877]
  Location: Cytoplasm
  Evidence for the pathway: by sequence model
Step 2 of 2: Gamma-glutamyl phosphate reductase, gene proA (SG0601), UniProt Q2NVE9, EC 1.2.1.41
  L-glutamate 5-semialdehyde + phosphate + NADP(+) = L-glutamyl 5-phosphate + NADPH + H(+) [RHEA:19541]
  Location: Cytoplasm
  Evidence for the pathway: by sequence model

Pathway: L-proline biosynthesis (amino-acid biosynthesis) in Sodalis glossinidius (strain morsitans).
